Organism: Homo sapiens

Regulation collected from pathway and interaction resources:
SPOP (Speckle-type POZ protein) inhibits [this gene product] [HINT, SIGNOR; PMID 28805822, 29996942, 31776466, 28448495]
CUL3+RBX1+SKP1 complex inhibits [this gene product] [SIGNOR; PMID 28448495]
Signalling regulators without a cited paper, each acts on [this gene product]: CHEK1 [PhosphoSite, iPTMnet]
Polyubiquitination at Lys345 by SKP1 [SIGNOR; PMID 28448495]; RBX1 [SIGNOR; PMID 28448495]; CUL3 [SIGNOR; PMID 28448495]
Phosphorylation at Ser574 by CHEK1 [PhosphoSite]
Polyubiquitination at Lys612 by SKP1 [SIGNOR; PMID 28448495]; RBX1 [SIGNOR; PMID 28448495]; CUL3 [SIGNOR; PMID 28448495]
Polyubiquitination at Lys636 by SKP1 [SIGNOR; PMID 28448495]; RBX1 [SIGNOR; PMID 28448495]; CUL3 [SIGNOR; PMID 28448495]
Polyubiquitination at Lys666 by SKP1 [SIGNOR; PMID 28448495]; RBX1 [SIGNOR; PMID 28448495]; CUL3 [SIGNOR; PMID 28448495]
Polyubiquitination at Lys673 by SKP1 [SIGNOR; PMID 28448495]; RBX1 [SIGNOR; PMID 28448495]; CUL3 [SIGNOR; PMID 28448495]
Polyubiquitination at Lys682 by SKP1 [SIGNOR; PMID 28448495]; RBX1 [SIGNOR; PMID 28448495]; CUL3 [SIGNOR; PMID 28448495]
Polyubiquitination at Lys982 by SKP1 [SIGNOR; PMID 28448495]; RBX1 [SIGNOR; PMID 28448495]; CUL3 [SIGNOR; PMID 28448495]

Intercellular roles and location: intracellular

Target: INF2
Identifier: Q27J81
Protein name: Inverted formin-2